Methylglyoxal degradation in Brucella canis (strain ATCC 23365 / NCTC 10854 / RM-666)

Class: Secondary metabolite metabolism

Sub-pathway: (R)-lactate from methylglyoxal
Step 2 of 2: Hydroxyacylglutathione hydrolase, gene gloB (BCAN_A1980), UniProt A9M8S2, EC 3.1.2.6
  an S-(2-hydroxyacyl)glutathione + H2O = a 2-hydroxy carboxylate + glutathione + H(+) [RHEA:21864]
  Cofactors: Zn(2+)
  Function: Thiolesterase that catalyzes the hydrolysis of S-D-lactoyl-glutathione to form glutathione and D-lactic acid.
  Evidence for the pathway: by sequence model
